Type: protein
Organism: Homo sapiens

Curated causal relations that act on it:
- RAB9A (Ras-related protein Rab-9A) up-regulates the activity of [this protein].
  Evidence (PMID 18195106): Rab9-dependent transport from late endosomes to the Golgi requires the Rab9 effectors p40 (Diaz et al., 1997) and TIP47 (Diaz and Pfeffer, 1998), a protein that recognizes the cytoplasmic domains of the two types of MPRs and packages them into nascent transport vesicles (Carroll et al., 2001). MPR recycling also utilizes a TGN-localized coiled-coil protein named GCC185 that is also a Rab9 effector

Regulated entity: GCC2
Identifier: Q8IWJ2
Protein name: GRIP and coiled-coil domain-containing protein 2